Subunit: EGFLAM
Organism: Homo sapiens

Complexes listed under this subunit:
1. EGFLAM x2 [PDB; PDB:7zcb, PDB:7zc9]
2. EGFLAM x2, GPR179 x2 [PDB; PDB:8d1b]